# 6-(1'-Hydroxy-2'-oxopropyl)-tetrahydropterin
KEGG compound C21640
Also called: 1'-Hydroxy-2'-oxopropyltetrahydropterin

[Properties]
- Formula: C9H13N5O3
- Exact mass: 239.1018
- Mol weight: 239.23

[Reactions]
- 6-Lactoyl-5,6,7,8-tetrahydropterin <=> 6-(1'-Hydroxy-2'-oxopropyl)-tetrahydropterin (R11762, EC 1.1.1.153)
- 6-(1'-Hydroxy-2'-oxopropyl)-tetrahydropterin + NADP+ <=> 6-Pyruvoyltetrahydropterin + NADPH + H+ (R11763, EC 1.1.1.153, 1.1.1.213)
- Tetrahydrobiopterin + NADP+ <=> 6-(1'-Hydroxy-2'-oxopropyl)-tetrahydropterin + NADPH + H+ (R11764, EC 1.1.1.21)

[Pathways]
- Folate biosynthesis (map00790)
- Metabolic pathways (map01100)

[Cross-references]
- PubChem: 340650300
